DNAJC18
Organism: Homo sapiens
Identifier: Q9H819
Protein name: DnaJ homolog subfamily C member 18

Regulation collected from pathway and interaction resources:
AR (Androgen receptor) regulates transcription of DNAJC18 [HTRIdb; PMID 20610535]
E2F4 (Transcription factor E2F4) regulates transcription of DNAJC18 [HTRIdb; PMID 17531812]
FOXP3 (Forkhead box protein P3) regulates transcription of DNAJC18 [HTRIdb; PMID 20554955]

Intercellular roles and location: intracellular, transmembrane, transmembrane predicted